CDP-diacylglycerol biosynthesis in Photorhabdus laumondii subsp. laumondii (strain DSM 15139 / CIP 105565 / TT01) (Photorhabdus luminescens subsp. laumondii)

Class: Phospholipid metabolism

Sub-pathway: CDP-diacylglycerol from sn-glycerol 3-phosphate
Step 1 of 3: Glycerol-3-phosphate acyltransferase, gene plsB (plu4376), UniProt Q7MZB7, EC 2.3.1.15
  sn-glycerol 3-phosphate + an acyl-CoA = a 1-acyl-sn-glycero-3-phosphate + CoA [RHEA:15325]
  Location: Cell inner membrane; Peripheral membrane protein; Cytoplasmic side
  Evidence for the pathway: by sequence model
